gatYZABCD
Escherichia coli K-12 MG1655, RegulonDB 14.5

Location: 2171833-2177204, reverse strand
Promoter sequences: the transcription start is the capital letter

Genes in order:
1. gatY (b2096): tagatose-1,6-bisphosphate aldolase 2
2. gatZ (b2095): D-tagatose 6-phosphate 4-epimerase 2
3. gatA (b2094): galactitol-specific PTS enzyme IIA component
4. gatB (b2093): galactitol-specific PTS enzyme IIB component
5. gatC (b2092): galactitol-specific PTS enzyme IIC component
6. gatD (b2091): galactitol-1-phosphate 5-dehydrogenase

Transcription units:
- gatZ, gatA, gatB, gatC, gatD, from promoter gatZp, start -111 from gatZ, sequence ccttctcgcaggcgttaaaaaattacctgaccgagcaccctgaagcgaccgatccccgggAttatttgcagtcggctaaat. Weak evidence.
- gatA, gatB, gatC, gatD; activated by Nac; repressed by Nac. Weak evidence, PMID 36685725.
- gatY, gatZ, gatA, gatB, gatC, gatD, from promoter gatYp (sigma70), start -30 from gatY, sequence tattgtcgtttttgtgatcgttatctcgatatttaaaaacaaataatttcattatattttGaaatcgaaaacaaacgacag; activated by CRP-cyclic-AMP; repressed by ArcA-phosphorylated, GatR. Weak evidence, PMID 8955298, 7772602.
